Reaction: 3 Malonyl-CoA + Cinnamoyl diketide-NAC <-> 3 Coenzyme A + 4 CO2 + 2',4',6'-Trihydroxychalcone + N-Acetylcysteamine (SABIO-RK)
MetaNetX Reaction: MNXR133753

Scutellaria baicalensis: naringenin-chalcone synthase (EC 2.3.1.74).
  Cinnamoyl diketide-NAC + Malonyl-CoA => N-Acetylcysteamine + 2',4',6'-Trihydroxychalcone + Coenzyme A + CO2; rate law Michaelis-Menten; pH 7.5, 30 °C; kcat 0.003833 ± 0 s^-1, concentration(Cinnamoyl diketide-NAC) 1.08e-05 to 5.4e-05 M, concentration(Malonyl-CoA) 0.000108 M, Km(Cinnamoyl diketide-NAC) 9.28e-06 ± 7.1e-07 M, kcat/Km(Cinnamoyl diketide-NAC) 413 M^-1 s^-1, concentration(unknown compound) 0.01 mg/ml